A drug

Efficacy
* Replenisher (gamma-globulin)

Name of this drug: pH4 Treated human normal immunoglobulin
KEGG drug D08779
Also called: Polyglobin N (TN); Hizentra (TN); Privigen (TN); Cuvitru (TN)

Classification
* Anatomical Therapeutic Chemical (ATC) classification > J ANTIINFECTIVES FOR SYSTEMIC USE > J06 IMMUNE SERA AND IMMUNOGLOBULINS > J06B IMMUNOGLOBULINS > J06BA Immunoglobulins, normal human > J06BA01 Immunoglobulins, normal human, for extravascular adm.
* Anatomical Therapeutic Chemical (ATC) classification > J ANTIINFECTIVES FOR SYSTEMIC USE > J06 IMMUNE SERA AND IMMUNOGLOBULINS > J06B IMMUNOGLOBULINS > J06BA Immunoglobulins, normal human > J06BA02 Immunoglobulins, normal human, for intravascular adm.
* Therapeutic category of drugs in Japan > 6  Agents against pathologic organisms and parasites > 63  Biological preparations > 634  Human blood preparations > 6343  Plasma preparations
* New drug approvals in Japan [br08318.html] > Drugs with new active ingredients

Comment
* Therapeutic category: 6343
* ATC code: J06BA01 J06BA02
* Product: D08779<JP>
* Product (mixture): D13027<JP>

Cross-references
* PubChem: 96025462
